polr1c (ZFIN:ZDB-GENE-040426-1495)
GO-CAM causal activity model. Organism: Danio rerio.

Annotated activities:
- polr1c acts causally upstream of or within embryonic viscerocranium morphogenesis [PMID 27448281]
- polr1c acts causally upstream of or within cartilage development [PMID 27448281]
- polr1c acts causally upstream of or within ribosome biogenesis [PMID 27448281]
- polr1c acts causally upstream of or within cranial skeletal system development [PMID 26972049]